Reaction: N-acetyl-alpha-D-galactosaminyl-diphospho-ditrans,octacis-undecaprenol + UDP-N-acetyl-alpha-D-galactosamine + GDP-alpha-D-mannose + UDP-N-acetyl-alpha-D-glucosamine + UDP-alpha-D-glucose = Periplasmic O antigen group O:40 repeat unit on undecaprenyl diphosphate carrier + 3 UDP + GDP
Not balanced or not checked.

The same reaction in each source database:
- BiGG: GDP C10H12N5O11P2 + 3 UDP C9H11N2O12P2 + Periplasmic O antigen group O:40 repeat unit on undecaprenyl diphosphate carrier = GDP-D-mannose + UDP-N-acetyl-D-glucosamine + UDPglucose + UDP-N-acetyl-D-galactosamine + N-acetyl-alpha-D-galactosaminyl-diphospho-ditrans,octacis-undecaprenol

Names: Lumped glycosyltransferase reactions group O:40: acetyl-galactosaminyltransferase, glucosyltransferase, mannosyltransferase, acetyl-glucosaminyltransferase

Source identifiers: BiGG GTLOA40
MetaNetX MNXR157937
